Schematic illustration for signaling pathways of skeletal muscle growth regulated by let-7b
Let-7b Regulates Myoblast Proliferation by Inhibiting IGF2BP3 Expression in Dwarf and Normal Chicken. Shumao Lin, et al. Front Physiol. 2017;8:477. PMC5500651, F5

Schematic illustration for signaling pathways of skeletal muscle growth regulated by let-7b. let-7b can inhibit skeletal muscle development through let-7b-IGF2BP3-IGF2 signaling pathway and let-7b-GHR-GHR downstream genes pathway in normal chicken. However, the large deletion mutation at the exon 10 and 3′UTR of GHR gene in dwarf chicken lead to disruption of let-7b binding site in GHR 3′UTR. In this case, let-7b would enhance its inhibition on IGF2BP3 expression. Therefore, let-7b inhibits skeletal muscle development only through let-7b-IGF2BP3-IGF2 signaling pathway with enhancing effect in dwarf chicken.

Automatic matches of the figure's words to Homo sapiens gene names (unchecked): GHR, IGF2BP3, IGF2
